bisindolylmaleimide I
Canis lupus familiaris, Comparative Toxicogenomics Database, MeSH C070515

Effects on cell and tissue processes:
- bisindolylmaleimide I inhibits the reaction [bisphenol A affects regulation of cytosolic calcium ion concentration], in Madin Darby Canine Kidney Cells (PMID 21770746)
